RHEA:76099: xanthurenate(out) + a dicarboxylate(in) = xanthurenate(in) + a dicarboxylate(out)

Left side:
- xanthurenate (outside): CHEBI:71201; formula C10H6NO4, charge -1; SMILES O=C([O-])c1cc(O)c2cccc(O)c2n1
- a dicarboxylate [dicarboxylic acid dianion] (inside): CHEBI:28965; formula C2O4R, charge -2; SMILES O=C([O-])*C(=O)[O-]
Right side:
- xanthurenate (inside): CHEBI:71201; formula C10H6NO4, charge -1; SMILES O=C([O-])c1cc(O)c2cccc(O)c2n1
- a dicarboxylate [dicarboxylic acid dianion] (outside): CHEBI:28965; formula C2O4R, charge -2; SMILES O=C([O-])*C(=O)[O-]
Reaction SMILES (left to right): O=C([O-])C1=N/C2=C(O)C=CC=C2/C(O)=C\1.O=C([O-])*C(=O)[O-]>>O=C([O-])C1=N/C2=C(O)C=CC=C2/C(O)=C\1.O=C([O-])*C(=O)[O-]
Status: approved, transport across a membrane, chemically balanced.
General form of 1 reaction(s):
- xanthurenate(out) + glutarate(in) = xanthurenate(in) + glutarate(out) (RHEA:76003)

Literature: PMID:23832370
